Operon: yvzF to citG operon
Species: Bacillus subtilis 168
Database: SubtiWiki

Genes in order:
1. yvzF (BSU_33049): unknown
2. citG (BSU_33040): fumarate hydratase
